Pathway: S-adenosylmethioninamine biosynthesis
Organism: Hydrogenobaculum sp. (strain Y04AAS1)

Class: Amine and polyamine biosynthesis

Sub-pathway: S-adenosylmethioninamine from S-adenosyl-L-methionine
Step 1 of 1: S-adenosylmethionine decarboxylase proenzyme, gene speH (HY04AAS1_0079), UniProt B4U6K3, EC 4.1.1.50
  S-adenosyl-L-methionine + H(+) = S-adenosyl 3-(methylsulfanyl)propylamine + CO2 [RHEA:15981]
  Cofactors: pyruvate
  Function: Catalyzes the decarboxylation of S-adenosylmethionine to S-adenosylmethioninamine (dcAdoMet), the propylamine donor required for the synthesis of the polyamines spermine and spermidine from the diamine putrescine.
  Evidence for the pathway: by sequence model
